References for The Phospholipid Bilayer Water Pore (WaterP) Family (TC 1.D.157)
============================================================

Maček Lebar, A., D. Miklavčič, M. Kotulska, and P. Kramar. (2021). Water Pores in Planar Lipid Bilayers at Fast and Slow Rise of Transmembrane Voltage. Membranes (Basel) 11:.